Links between Toll-like receptor 4 and breast cancer
Links between Toll-like receptor 4 and breast cancer. Abubakr Ahmed, et al. Oncoimmunology. 2013 Feb 1;2(2):e22945. PMC3601164

Figure 2. MYD88-dependent pathway.

Possible Homo sapiens genes, matched automatically to the figure's text: TLR4, MYD88, IRAK1, TRAF6
